9-methyl-3-oxo-decanoyl-ACP (cpd11529) in ModelSEED biochemistry

formula C22H39N2O9PRS, charge -1, mass 539.0

Formed in:
- Malonyl-acyl-carrierprotein- + 7-methyl-octanoyl-ACP <=> CO2 + ACP + 9-methyl-3-oxo-decanoyl-ACP (rxn05392, EC 2.3.1.0)
Consumed in:
- NADPH + H+ + 9-methyl-3-oxo-decanoyl-ACP <=> NADP + 9-methyl-3-hydroxy-decanoyl-ACP (rxn05393, EC 1.1.1.0)